Melanins
Homo sapiens, Comparative Toxicogenomics Database, MeSH D008543

Melanins results in decreased activity of protein:
- PEPD (PMID 12098580)

Interactions in context:
- [TYR protein co-treated with ATP7A protein] results in increased abundance of Melanins (PMID 11092760)
- [CLDN3 protein results in increased abundance of Copper] promotes the reaction [[TYR protein results in increased oxidation of Levodopa] which results in increased chemical synthesis of Melanins] (PMID 23053666)
- [CLDN4 protein results in increased abundance of Copper] promotes the reaction [[TYR protein results in increased oxidation of Levodopa] which results in increased chemical synthesis of Melanins] (PMID 23053666)
- Melanins inhibits the reaction [Gentamicins results in decreased activity of PEPD protein] (PMID 12098580)
- [TYR protein results in decreased expression of and results in decreased activity of PLD1 protein] which results in decreased abundance of Melanins (PMID 14615486)
- [Tetrachlorodibenzodioxin results in increased activity of TYR protein] which results in increased abundance of Melanins (PMID 20973933)
- [TYR protein results in increased oxidation of Levodopa] which results in increased chemical synthesis of Melanins (PMID 23053666)

Effects on cell and tissue processes:
- [2-(2-amino-3-methoxyphenyl)-4H-1-benzopyran-4-one affects melanin biosynthetic process] which results in decreased abundance of Melanins, in Uvea, Melanocytes, Cell Line, Tumor (PMID 28849034)
- 2-(2-amino-3-methoxyphenyl)-4H-1-benzopyran-4-one inhibits the reaction [[4-(1-phenylethyl)-1,3-benzenediol affects melanin biosynthetic process] which results in decreased abundance of Melanins], in Melanocytes, Cells, Cultured (PMID 30849679)
- [4-(1-phenylethyl)-1,3-benzenediol affects melanin biosynthetic process] which results in decreased abundance of Melanins, in Melanocytes, Cells, Cultured (PMID 30849679)
- [argan oil affects melanin biosynthetic process] which results in decreased abundance of Melanins, in Uvea, Melanocytes, Cell Line, Tumor (PMID 28849034)
- [Colforsin affects melanin biosynthetic process] which results in decreased abundance of Melanins, in Uvea, Melanocytes, Cell Line, Tumor (PMID 28849034)
- [[Colforsin co-treated with 2-(2-amino-3-methoxyphenyl)-4H-1-benzopyran-4-one] affects melanin biosynthetic process] which results in decreased abundance of Melanins, in Uvea, Melanocytes, Cell Line, Tumor (PMID 28849034)
- [[Colforsin co-treated with Wortmannin co-treated with 2-(4-morpholinyl)-8-phenyl-4H-1-benzopyran-4-one] affects melanin biosynthetic process] which results in decreased abundance of Melanins, in Uvea, Melanocytes, Cell Line, Tumor (PMID 28849034)
- [Mustard Gas affects melanin biosynthetic process] which affects the abundance of Melanins, in Epidermis, Melanocytes, Cells, Cultured (PMID 31785464)
- [N-(2-(4-bromocinnamylamino)ethyl)-5-isoquinolinesulfonamide affects melanin biosynthetic process] which results in decreased abundance of Melanins, in Melanocytes, Cells, Cultured (PMID 30849679)
- [resorcinol affects melanin biosynthetic process] which results in decreased abundance of Melanins, in Melanocytes, Cells, Cultured (PMID 29621941)
- [[Wortmannin co-treated with 2-(4-morpholinyl)-8-phenyl-4H-1-benzopyran-4-one] affects melanin biosynthetic process] which results in decreased abundance of Melanins, in Uvea, Melanocytes, Cell Line, Tumor (PMID 28849034)
- [hydroquinone affects melanin metabolic process] which results in decreased abundance of Melanins, in Melanocytes, Cells, Cultured (PMID 23738040)
- [kojic acid affects melanin metabolic process] which results in decreased abundance of Melanins, in Epidermal Cells (PMID 28095579)
- [kojic acid affects melanin metabolic process] which results in decreased abundance of Melanins, in Melanocytes, Cells, Cultured (PMID 23738040)
- [POMC protein results in increased positive regulation of melanin biosynthetic process] which results in increased abundance of Melanins, in Epidermis, Melanocytes, Cell Line (PMID 38164184)
- yakuchinone-A inhibits the reaction [[POMC protein results in increased positive regulation of melanin biosynthetic process] which results in increased abundance of Melanins], in Epidermis, Melanocytes, Cell Line (PMID 38164184)
